Reaction: Fe(II)-heme o (MNXM1107744) + O2 (MNXM735438) + NADPH (MNXM738702) = NADP(+) (MNXM5) + Heme A (MNXM737850) + H2O (WATER)
Not balanced or not checked.
Compounds:
- Fe(II)-heme o (MNXM1107744; chebi:60530), C49H56FeN4O5, charge -2, SMILES C=CC1=C(C)C2=[N+]3C1=CC1=C(C)C(CCC(=O)[O-])=C4C=C5C(CCC(=O)[O-])=C(C)C6=[N+]5[Fe-2]3(N3C(=C6)C(C)=C([C@@H](O)CC/C=C(\C)CC/C=C(\C)CCC=C(C)C)C3=C2)N14
- O2 (MNXM735438; chebi:15379), O2, charge 0, SMILES O=O
- NADPH (MNXM738702; chebi:57783), C21H26N7O17P3, charge -4, SMILES NC(=O)C1=CN([C@@H]2O[C@H](COP(=O)([O-])OP(=O)([O-])OC[C@H]3O[C@@H](N4C=NC5=C4N=CN=C5N)[C@H](OP(=O)([O-])[O-])[C@@H]3O)[C@@H](O)[C@H]2O)C=CC1
- NADP(+) (MNXM5; chebi:58349), C21H25N7O17P3, charge -3, SMILES NC(=O)C1=CC=C[N+]([C@@H]2O[C@H](COP(=O)([O-])OP(=O)([O-])OC[C@H]3O[C@@H](N4C=NC5=C4N=CN=C5N)[C@H](OP(=O)([O-])[O-])[C@@H]3O)[C@@H](O)[C@H]2O)=C1
- Heme A (MNXM737850; keggC:C15670), C49H56FeN4O6, charge 0, SMILES C=CC1=C(C)/C2=C/C3=C(C(O)CC/C=C(\C)CC/C=C(\C)CCC=C(C)C)C(C)=C4/C=C5\N=C(/C=C6C(/CCC(=O)O)=C(C)/C(=C/C1=N2)N/6[Fe]N43)C(CCC(=O)O)=C5C=O
- H2O (WATER; mnx:WATER), H2O, charge 0, SMILES [H]O[H]

The same reaction in each source database:
- BiGG: H2O H2O + Heme A C49H55FeN4O6 + Nicotinamide adenine dinucleotide phosphate = Heme O C49H56FeN4O5 + Nicotinamide adenine dinucleotide phosphate - reduced + O2 O2

Names: HemeOmonooxygenase(NADP),mitochondrial

Source identifiers: BiGG HEMEOMOym
MetaNetX MNXR158126
